MNXR166289: glutaminyl-peptide cyclotransferase

Reaction: N-terminal 5-oxo-L-prolyl-[peptide] + NH4(+) = N-terminal L-glutaminyl-[peptide]
Not balanced or not checked.
Compounds:
- N-terminal 5-oxo-L-prolyl-[peptide] (MNXM1090363; rheaG:11736)
- NH4(+) (MNXM729302; chebi:28938), H4N, charge 1, SMILES [H][N+]([H])([H])[H]
- N-terminal L-glutaminyl-[peptide] (MNXM1090369; rheaG:11846)
EC numbers: 2.3.2.5 (glutaminyl-peptide cyclotransferase)

The same reaction in each source database:
- Rhea 23652: N-terminal L-glutaminyl-[peptide] = N-terminal 5-oxo-L-prolyl-[peptide] + NH4(+)
